Homologous recombination and the formation of complex genomic rearrangements
Homologous recombination and the formation of complex genomic rearrangements. Aurèle Piazza, et al. Trends Cell Biol. ;29(2):135-149. PMC6402879, F1

The repair products are boxed. The box color (from green to red) indicates the threat to genomic stability posed by the product of each pathway and sub-pathway. DNA synthesis is indicated by an arrow and newly-synthesized DNA by a dotted line. The long ssDNA associated with BIR has the potential to undergo MIR. More detailed mechanisms for D-loop cleavage and MIR are provided in and , respectively. The reversibility of DSB resection provided by the Shieldin complex with fill-in by the DNA polymerase α-primase complex provides an unanticipated degree of flexibility in the choice of DSB repair between HR and EJ mechanisms []. Hence, EJ pathways are available not only on unresected or minimally resected DSB, they can also be engaged after extensive resection and subsequent fill-in.
